Organism: Salmonella typhimurium (strain LT2 / SGSC1412 / ATCC 700720)

Member: Uronate isomerase, gene uxaC (STM3137), UniProt Q8ZM23, EC 5.3.1.12
  D-glucuronate = D-fructuronate [RHEA:13049]
  aldehydo-D-galacturonate = keto-D-tagaturonate [RHEA:27702]
  Evidence for the pathway: by sequence model
Member: Mannonate dehydratase, gene uxuA (STM3135), UniProt P0A2M7, EC 4.2.1.8
  D-mannonate = 2-dehydro-3-deoxy-D-gluconate + H2O [RHEA:20097]
  Cofactors: Fe(2+), Mn(2+)

Pathway: pentose and glucuronate interconversion (carbohydrate metabolism) in Salmonella typhimurium (strain LT2 / SGSC1412 / ATCC 700720).
